Predicted human protein complexes, hu.MAP 2.0, confidence level 4 of 5 (1 is the highest)

Complex 02057: TSG101, SEC24B, MVB12B, VPS37A, VPS37B, MVB12A, VPS37C, UBAP1, VPS28, UMAD1
Complex 02062: SLC25A51, RNF213, PTPRF, SCN2B, RRP1
Complex 02064: MYH15, NAA10, NAA15, PENK, TPT1, MYH7
Complex 02066: CTDSP1, CTDSP2, MAP7D1, CTDSPL, CDCA3
Complex 02071: POLR1D, POLR1C, POLR3K
Complex 02072: KIAA1143, DCUN1D1, SEC24A
Complex 02078: ZDHHC6, FGFRL1, KLRG2, WNT11, EPHB1
Complex 02079: ELP1, ELP3, ELP2, MPG
Complex 02080: TMEM237, EPX, IGHA2
Complex 02087: RAD51, DMC1
Complex 02088: SORT1, TMEM9
Complex 02091: DNAJC7, VPS13B, STUB1, BLTP2, BAG2, EML5
Complex 02096: NEK9, EML3
Complex 02098: TLR1, TLR6, IQUB
Complex 02102: SSC5D, TTC4, GCC2
Complex 02104: SBDS, CDV3, FGB
Complex 02105: CDC42BPG, FAM167A, CEP250, TSGA10, CNTRL
Complex 02106: ABRAXAS1, BABAM1
Complex 02108: POTEF, CNDP1
Complex 02111: EPS15L1, CCDC32, AP2S1, SPC25, EPS15, ITSN1
Complex 02116: PCBP2, TIA1, PDXP, GAMT, RBP1
Complex 02118: AKR1E2, MTHFD1, SMAP1, COQ3, ARF5
Complex 02122: RENBP, P3H1
Complex 02126: SLC35B4, OTUD6A, GPR21, ERMP1, CMIP
Complex 02127: TIMELESS, CCDC88C, MCM10, MCMBP, MCM7, MCM3, MCM4, MCM2, MCM5, MCM6
Complex 02128: NUP62CL, NUP62, NUP54, NUP58, EEA1
Complex 02135: DEFB1, FBXW5
Complex 02146: SUMO3, TBCC
Complex 02150: CD274, ATR
Complex 02151: ZBTB40, PITX2, IER2
Complex 02152: CCP110, CEP104, CEP97
Complex 02160: CALML3, MYO1C, LIMA1, ACTG1, TMOD3, MYH9, NEXN, DBN1, MYO6, SVIL, MISP
Complex 02161: ATP5F1C, ATP5PO, ATP5MG
Complex 02162: SNX12, PGLS, ACP1
Complex 02164: THTPA, CLPX
Complex 02168: PROSER1, MAPK1, NONO, TET2, CYCS
Complex 02172: SETD1B, SETD1A, BOD1L1, ASH2L, RBBP5, KMT2A, HCFC2, KMT2B, CXXC1, WDR5
Complex 02175: SETDB2, ZNF445, IL1F10, SENP7
Complex 02179: METTL6, STIM1, PLS1, WNK1, LCP1
Complex 02180: PLEKHJ1, PHETA1, INPP5B, PHETA2, OCRL